Reactions of EC class 5.3.4 outside named pathways (BKMS-react)

- protein disulfide-isomerase (EC 5.3.4.1): protein with incorrect disulfide bonds = protein with correct disulfide bonds
   note: Catalyses the rearrangement of -S-S- bonds in proteins. Needs reducing agents or partly reduced enzyme; the reaction depends on sulfhydryl-disulfide interchange.; natural substrates, generic, protein
   ids: MetaCyc 5.3.4.1-RXN
- protein disulfide-isomerase (EC 5.3.4.1): Insulin-(SS) + GSH = Insulin-(SH)2 + GSSG
   note: natural substrates
   ids: BRENDA BS1126
- protein disulfide-isomerase (EC 5.3.4.1): denatured RNase A + GSH = renatured RNase A + GSSG
   note: natural substrates, generic, protein
   ids: BRENDA BS427426
- protein disulfide-isomerase (EC 5.3.4.1): reduced denatured RNase A + GSH = reduced renatured RNase A + GSSG
   note: natural substrates, generic, protein
   ids: BRENDA BS427521
- protein disulfide-isomerase (EC 5.3.4.1): unfolded RNase = refolded RNase
   note: natural substrates
   ids: BRENDA BS368706
- protein disulfide-isomerase (EC 5.3.4.1): E2A homodimer = E2A-basic helix-loop-helix protein heterodimer
   note: natural substrates
   ids: BRENDA BS368698
- protein disulfide-isomerase (EC 5.3.4.1): protein-(SSG)2n = protein(SS)n + n(GSSG)
   note: natural substrates, generic
   ids: BRENDA BS444392
- protein disulfide-isomerase (EC 5.3.4.1): reduced ribonuclease A = denatured ribonuclease A
   note: natural substrates, generic
   ids: BRENDA BS444396
- protein disulfide-isomerase (EC 5.3.4.1): reduced RNase = denatured RNase
   note: natural substrates, generic
   ids: BRENDA BS444397
- protein disulfide-isomerase (EC 5.3.4.1): HED-SSM = MSH + HED
   note: natural substrates
   ids: BRENDA BS461612